H3-5 (Homo sapiens): relations recorded in Comparative Toxicogenomics Database

H3-5 is affected by 1-chloro-2,4-dinitrobenzene; Delta(9)-tetrahydrocannabinol [PMID 29691375]; Lactic Acid [PMID 30851411]; N(alpha)-methyl-L-tryptophan [PMID 31054353]; aflatoxin B1 [PMID 27153756]; benzo[a]pyrene [PMID 33044785]; doxorubicin [PMID 29803840].